Pathway: chlorophyll biosynthesis (light-independent)
Organism: Zamia fischeri (Cycad)

Class: Porphyrin-containing compound metabolism

Member: Light-independent protochlorophyllide reductase subunit B, gene chlB, UniProt P37857, EC 1.3.7.7
  chlorophyllide a + oxidized 2[4Fe-4S]-[ferredoxin] + 2 ADP + 2 phosphate = protochlorophyllide a + reduced 2[4Fe-4S]-[ferredoxin] + 2 ATP + 2 H2O [RHEA:28202]
  Cofactors: [4Fe-4S] cluster
  Location: Plastid, chloroplast
  Function: Component of the dark-operative protochlorophyllide reductase (DPOR) that uses Mg-ATP and reduced ferredoxin to reduce ring D of protochlorophyllide (Pchlide) to form chlorophyllide a (Chlide). This reaction is light-independent. The NB-protein (ChlN-ChlB) is the catalytic component of the complex (By similarity).
